SNORD46 (Homo sapiens): relations recorded in Comparative Toxicogenomics Database

SNORD46 is affected by 17beta-estradiol [PMID 31614463]; Resveratrol [PMID 26667767]; benzo[a]pyrene [PMID 32234424]; lipopolysaccharide [PMID 26667767]; sodium fluoride [PMID 26339601]; versicolorin A [PMID 32106047].